Resveratrol (part 31 of 38)
Homo sapiens, Comparative Toxicogenomics Database, MeSH D000077185

- [Plant Extracts co-treated with Resveratrol] results in increased expression of USP8 mRNA (PMID 23557933)
- [Plant Extracts co-treated with Resveratrol] results in increased expression of USP9X mRNA (PMID 23557933)
- [Plant Extracts co-treated with Resveratrol] results in increased expression of USPL1 mRNA (PMID 23557933)
- [Plant Extracts co-treated with Resveratrol] results in decreased expression of UTF1 mRNA (PMID 23557933)
- [Plant Extracts co-treated with Resveratrol] results in increased expression of UTP11 mRNA (PMID 23557933)
- [Plant Extracts co-treated with Resveratrol] results in increased expression of UTP15 mRNA (PMID 23557933)
- [Plant Extracts co-treated with Resveratrol] results in increased expression of UTP18 mRNA (PMID 23557933)
- [Plant Extracts co-treated with Resveratrol] results in increased expression of UTP20 mRNA (PMID 23557933)
- [Plant Extracts co-treated with Resveratrol] results in increased expression of UTP6 mRNA (PMID 23557933)
- [Plant Extracts co-treated with Resveratrol] results in decreased expression of UTS2R mRNA (PMID 23557933)
- [Plant Extracts co-treated with Resveratrol] results in increased expression of UTY mRNA (PMID 23557933)
- [Plant Extracts co-treated with Resveratrol] results in decreased expression of VAMP2 mRNA (PMID 23557933)
- [Plant Extracts co-treated with Resveratrol] results in increased expression of VAMP3 mRNA (PMID 23557933)
- [Plant Extracts co-treated with Resveratrol] results in decreased expression of VASN mRNA (PMID 23557933)
- 1H-(1,2,4)oxadiazolo(4,3-a)quinoxalin-1-one inhibits the reaction [Resveratrol results in increased phosphorylation of VASP protein] (PMID 17868048)
- [Plant Extracts co-treated with Resveratrol] results in decreased expression of VASP mRNA (PMID 23557933)
- [Plant Extracts co-treated with Resveratrol] results in decreased expression of VAT1 mRNA (PMID 23557933)
- [Plant Extracts co-treated with Resveratrol] results in decreased expression of VAX1 mRNA (PMID 23557933)
- [Plant Extracts co-treated with Resveratrol] results in increased expression of VBP1 mRNA (PMID 23557933)
- Resveratrol inhibits the reaction [Homocysteine results in increased expression of VCAM1 protein] (PMID 17586618)
- Resveratrol inhibits the reaction [Lipopolysaccharides results in increased expression of VCAM1 mRNA] (PMID 12615669)
- Resveratrol inhibits the reaction [Lipopolysaccharides results in increased expression of VCAM1 protein] (PMID 12615669, 9846848)
- Resveratrol inhibits the reaction [Tetradecanoylphorbol Acetate results in increased expression of VCAM1 protein] (PMID 12615669)
- [Plant Extracts co-treated with Resveratrol] results in increased expression of VCP mRNA (PMID 23557933)
- [Plant Extracts co-treated with Resveratrol] results in increased expression of VCPKMT mRNA (PMID 23557933)
- [Plant Extracts co-treated with Resveratrol] results in decreased expression of VCY mRNA (PMID 23557933)
- [Plant Extracts co-treated with Resveratrol] results in increased expression of VDAC3 mRNA (PMID 23557933)
- [Calcitriol co-treated with Resveratrol] results in increased expression of VDR mRNA (PMID 16267019)
- Resveratrol results in increased expression of and results in increased activity of VDR protein (PMID 12710998)
- Tamoxifen inhibits the reaction [Resveratrol results in increased expression of VDR mRNA] (PMID 12710998)
- [Glucose co-treated with Resveratrol] results in decreased expression of VEGFA mRNA (PMID 24064760)
- Resveratrol inhibits the reaction [2,2'-Dipyridyl results in increased activity of VEGFA protein] (PMID 18674879)
- Resveratrol inhibits the reaction [7-ketocholesterol results in increased expression of VEGFA protein] (PMID 24895526)
- Resveratrol inhibits the reaction [cobaltous chloride results in increased secretion of VEGFA protein] (PMID 25815440, 26174951)
- Resveratrol inhibits the reaction [Glucose results in increased expression of VEGFA protein] (PMID 20578705, 39719253)
- Resveratrol inhibits the reaction [lysophosphatidic acid results in increased expression of VEGFA protein] (PMID 17919812)
- Resveratrol inhibits the reaction [Oxygen deficiency results in increased expression of VEGFA mRNA] (PMID 18674879)
- Resveratrol inhibits the reaction [Oxygen deficiency results in increased secretion of VEGFA protein] (PMID 23466666)
- Resveratrol results in decreased expression of and results in decreased secretion of VEGFA protein (PMID 17935668)
- Resveratrol results in increased expression of and results in increased secretion of VEGFA protein (PMID 22314268)
- tin protoporphyrin IX inhibits the reaction [Resveratrol results in increased expression of VEGFA protein] (PMID 16198371)
- VEGFA protein results in decreased susceptibility to Resveratrol (PMID 20012470)
- [Plant Extracts co-treated with Resveratrol] results in increased expression of VEZT mRNA (PMID 23557933)
- [Plant Extracts co-treated with Resveratrol] results in decreased expression of VGLL1 mRNA (PMID 23557933)
- [Plant Extracts co-treated with Resveratrol] results in increased expression of VHL mRNA (PMID 23557933)
- Resveratrol inhibits the reaction [Cadmium results in increased expression of VIM protein] (PMID 34488496)
- Resveratrol inhibits the reaction [Fluorouracil results in increased expression of VIM protein] (PMID 26310874)
- Resveratrol inhibits the reaction [Lipopolysaccharides results in increased expression of VIM mRNA] (PMID 25069516)
- Resveratrol inhibits the reaction [Lipopolysaccharides results in increased expression of VIM protein] (PMID 25069516)
- [Plant Extracts co-treated with Resveratrol] results in increased expression of VIRMA mRNA (PMID 23557933)
- [Coumestrol co-treated with Resveratrol] results in increased expression of VKORC1 mRNA (PMID 19167446)
- [Plant Extracts co-treated with Resveratrol] results in decreased expression of VMO1 mRNA (PMID 23557933)
- [Plant Extracts co-treated with Resveratrol] results in increased expression of VMP1 mRNA (PMID 23557933)
- [Plant Extracts co-treated with Resveratrol] results in decreased expression of VN1R10P mRNA (PMID 23557933)
- [Plant Extracts co-treated with Resveratrol] results in decreased expression of VN1R3 mRNA (PMID 23557933)
- [Plant Extracts co-treated with Resveratrol] results in decreased expression of VPREB1 mRNA (PMID 23557933)
- [Plant Extracts co-treated with Resveratrol] results in increased expression of VPS11 mRNA (PMID 23557933)
- [Plant Extracts co-treated with Resveratrol] results in increased expression of VPS13A mRNA (PMID 23557933)
- [Plant Extracts co-treated with Resveratrol] results in increased expression of VPS13C mRNA (PMID 23557933)
- [Plant Extracts co-treated with Resveratrol] results in increased expression of VPS13D mRNA (PMID 23557933)
- [Plant Extracts co-treated with Resveratrol] results in increased expression of VPS24 mRNA (PMID 23557933)
- [Plant Extracts co-treated with Resveratrol] results in increased expression of VPS26A mRNA (PMID 23557933)
- [Plant Extracts co-treated with Resveratrol] results in increased expression of VPS26C mRNA (PMID 23557933)
- [Plant Extracts co-treated with Resveratrol] results in increased expression of VPS29 mRNA (PMID 23557933)
- [Plant Extracts co-treated with Resveratrol] results in increased expression of VPS33A mRNA (PMID 23557933)
- [Plant Extracts co-treated with Resveratrol] results in increased expression of VPS33B mRNA (PMID 23557933)
- [Plant Extracts co-treated with Resveratrol] results in increased expression of VPS35 mRNA (PMID 23557933)
- [Plant Extracts co-treated with Resveratrol] results in increased expression of VPS35L mRNA (PMID 23557933)
- [Plant Extracts co-treated with Resveratrol] results in increased expression of VPS36 mRNA (PMID 23557933)
- [Plant Extracts co-treated with Resveratrol] results in decreased expression of VPS37C mRNA (PMID 23557933)
- [Plant Extracts co-treated with Resveratrol] results in decreased expression of VPS37D mRNA (PMID 23557933)
- [Plant Extracts co-treated with Resveratrol] results in increased expression of VPS50 mRNA (PMID 23557933)
- [Plant Extracts co-treated with Resveratrol] results in increased expression of VPS54 mRNA (PMID 23557933)
- [Plant Extracts co-treated with Resveratrol] results in increased expression of VPS8 mRNA (PMID 23557933)
- [Coumestrol co-treated with Resveratrol] results in increased expression of VRK1 mRNA (PMID 19167446)
- [Plant Extracts co-treated with Resveratrol] results in increased expression of VRK3 mRNA (PMID 23557933)
- [Plant Extracts co-treated with Resveratrol] results in decreased expression of VSX1 mRNA (PMID 23557933)
- [Plant Extracts co-treated with Resveratrol] results in increased expression of VTI1A mRNA (PMID 23557933)
- [Plant Extracts co-treated with Resveratrol] results in increased expression of VTI1B mRNA (PMID 23557933)
- [Plant Extracts co-treated with Resveratrol] results in decreased expression of VWA1 mRNA (PMID 23557933)
- [Plant Extracts co-treated with Resveratrol] results in decreased expression of VWA5B2 mRNA (PMID 23557933)
- [Plant Extracts co-treated with Resveratrol] results in decreased expression of VWA7 mRNA (PMID 23557933)
- [Plant Extracts co-treated with Resveratrol] results in decreased expression of VWC2 mRNA (PMID 23557933)
- [Plant Extracts co-treated with Resveratrol] results in decreased expression of VWCE mRNA (PMID 23557933)
- [Coumestrol co-treated with Resveratrol] results in increased expression of VXN mRNA (PMID 19167446)
- [Plant Extracts co-treated with Resveratrol] results in decreased expression of WAS mRNA (PMID 23557933)
- [Plant Extracts co-treated with Resveratrol] results in increased expression of WASHC4 mRNA (PMID 23557933)
- [Plant Extracts co-treated with Resveratrol] results in increased expression of WASHC5 mRNA (PMID 23557933)
- [Plant Extracts co-treated with Resveratrol] results in decreased expression of WBP1 mRNA (PMID 23557933)
- [Plant Extracts co-treated with Resveratrol] results in decreased expression of WBP11P1 mRNA (PMID 23557933)
- [Plant Extracts co-treated with Resveratrol] results in increased expression of WBP11P1 mRNA (PMID 23557933)
- [Plant Extracts co-treated with Resveratrol] results in increased expression of WBP4 mRNA (PMID 23557933)
- [Plant Extracts co-treated with Resveratrol] results in increased expression of WDFY1 mRNA (PMID 23557933)
- [Plant Extracts co-treated with Resveratrol] results in increased expression of WDFY2 mRNA (PMID 23557933)
- [Coumestrol co-treated with Resveratrol] results in increased expression of WDHD1 mRNA (PMID 19167446)
- [Plant Extracts co-treated with Resveratrol] results in increased expression of WDR11 mRNA (PMID 23557933)
- [Plant Extracts co-treated with Resveratrol] results in increased expression of WDR19 mRNA (PMID 23557933)
- [Plant Extracts co-treated with Resveratrol] results in increased expression of WDR3 mRNA (PMID 23557933)
- [Plant Extracts co-treated with Resveratrol] results in decreased expression of WDR31 mRNA (PMID 23557933)
- [Plant Extracts co-treated with Resveratrol] results in increased expression of WDR36 mRNA (PMID 23557933)
- [Plant Extracts co-treated with Resveratrol] results in increased expression of WDR37 mRNA (PMID 23557933)
- [Plant Extracts co-treated with Resveratrol] results in decreased expression of WDR38 mRNA (PMID 23557933)
- [Plant Extracts co-treated with Resveratrol] results in increased expression of WDR47 mRNA (PMID 23557933)
- [Plant Extracts co-treated with Resveratrol] results in increased expression of WDR48 mRNA (PMID 23557933)
- [Plant Extracts co-treated with Resveratrol] results in increased expression of WDR55 mRNA (PMID 23557933)
- [Plant Extracts co-treated with Resveratrol] results in increased expression of WDR59 mRNA (PMID 23557933)
- [Plant Extracts co-treated with Resveratrol] results in decreased expression of WDR62 mRNA (PMID 23557933)
- [Plant Extracts co-treated with Resveratrol] results in increased expression of WDR73 mRNA (PMID 23557933)
- [Plant Extracts co-treated with Resveratrol] results in increased expression of WDR75 mRNA (PMID 23557933)
- [Plant Extracts co-treated with Resveratrol] results in increased expression of WDR77 mRNA (PMID 23557933)
- [Plant Extracts co-treated with Resveratrol] results in increased expression of WDR82 mRNA (PMID 23557933)
- [Plant Extracts co-treated with Resveratrol] results in decreased expression of WDR86 mRNA (PMID 23557933)
- [Plant Extracts co-treated with Resveratrol] results in decreased expression of WDR87 mRNA (PMID 23557933)
- [Plant Extracts co-treated with Resveratrol] results in increased expression of WDR88 mRNA (PMID 23557933)
- Resveratrol inhibits the reaction [Temozolomide results in increased phosphorylation of WEE1 protein] (PMID 23522185)
- [Plant Extracts co-treated with Resveratrol] results in decreased expression of WFDC12 mRNA (PMID 23557933)
- [Plant Extracts co-treated with Resveratrol] results in decreased expression of WFDC13 mRNA (PMID 23557933)
- [Plant Extracts co-treated with Resveratrol] results in increased expression of WHR1 mRNA (PMID 23557933)
- [Plant Extracts co-treated with Resveratrol] results in decreased expression of WHRN mRNA (PMID 23557933)
- [Plant Extracts co-treated with Resveratrol] results in decreased expression of WIPF3 mRNA (PMID 23557933)
- [Plant Extracts co-treated with Resveratrol] results in decreased expression of WIZ mRNA (PMID 23557933)
- [Plant Extracts co-treated with Resveratrol] results in decreased expression of WNK2 mRNA (PMID 23557933)
- [Plant Extracts co-treated with Resveratrol] results in decreased expression of WNT1 mRNA (PMID 23557933)
- [Plant Extracts co-treated with Resveratrol] results in decreased expression of WNT10A mRNA (PMID 23557933)
- [Plant Extracts co-treated with Resveratrol] results in decreased expression of WNT5A mRNA (PMID 23557933)
- [Plant Extracts co-treated with Resveratrol] results in decreased expression of WNT5B mRNA (PMID 23557933)
- [Plant Extracts co-treated with Resveratrol] results in decreased expression of WNT8B mRNA (PMID 23557933)
- [Plant Extracts co-treated with Resveratrol] results in decreased expression of WNT9B mRNA (PMID 23557933)
- [Plant Extracts co-treated with Resveratrol] results in increased expression of WRN mRNA (PMID 23557933)
- [Plant Extracts co-treated with Resveratrol] results in increased expression of WSB1 mRNA (PMID 23557933)
- [Plant Extracts co-treated with Resveratrol] results in decreased expression of WSCD1 mRNA (PMID 23557933)
- [Plant Extracts co-treated with Resveratrol] results in decreased expression of WT1 mRNA (PMID 23557933)
- [Plant Extracts co-treated with Resveratrol] results in increased expression of WWC2 mRNA (PMID 23557933)
- [Plant Extracts co-treated with Resveratrol] results in decreased expression of XAGE2 mRNA (PMID 23557933)
- Resveratrol inhibits the reaction [Cadmium Chloride results in increased expression of XBP1 protein alternative form] (PMID 30796460)
- Resveratrol inhibits the reaction [hydroquinone results in increased expression of XBP1 protein] (PMID 32334435)
- benzoylcarbonyl-aspartyl-glutamyl-valyl-aspartyl-fluoromethyl ketone inhibits the reaction [Resveratrol results in increased expression of XIAP protein] (PMID 12689943)
- [Plant Extracts co-treated with Resveratrol] results in increased expression of XIAP mRNA (PMID 23557933)
- [Plant Extracts co-treated with Resveratrol] results in decreased expression of XIRP1 mRNA (PMID 23557933)
- [Plant Extracts co-treated with Resveratrol] results in increased expression of XPA mRNA (PMID 23557933)
- [Plant Extracts co-treated with Resveratrol] results in increased expression of XPC mRNA (PMID 23557933)
- [Plant Extracts co-treated with Resveratrol] results in increased expression of XPNPEP3 mRNA (PMID 23557933)
- [Plant Extracts co-treated with Resveratrol] results in increased expression of XPO4 mRNA (PMID 23557933)
- Resveratrol inhibits the reaction [Etoposide results in increased expression of XRCC1 mRNA] (PMID 26046675)
- Resveratrol inhibits the reaction [Etoposide results in increased expression of XRCC1 protein] (PMID 26046675)
- [Plant Extracts co-treated with Resveratrol] results in decreased expression of XRCC3 mRNA (PMID 23557933)
- [Plant Extracts co-treated with Resveratrol] results in increased expression of XRCC5 mRNA (PMID 23557933)
- [Plant Extracts co-treated with Resveratrol] results in increased expression of XRCC6 mRNA (PMID 23557933)
- [Plant Extracts co-treated with Resveratrol] results in decreased expression of XYLT1 mRNA (PMID 23557933)
- [Plant Extracts co-treated with Resveratrol] results in increased expression of YAF2 mRNA (PMID 23557933)
- Resveratrol binds to and results in decreased activity of YARS1 protein (PMID 25533949)
- [Plant Extracts co-treated with Resveratrol] results in decreased expression of YIF1B mRNA (PMID 23557933)
- [Plant Extracts co-treated with Resveratrol] results in increased expression of YIPF4 mRNA (PMID 23557933)
- [Plant Extracts co-treated with Resveratrol] results in increased expression of YIPF5 mRNA (PMID 23557933)
- [Plant Extracts co-treated with Resveratrol] results in decreased expression of YJEFN3 mRNA (PMID 23557933)
- [Plant Extracts co-treated with Resveratrol] results in increased expression of YME1L1 mRNA (PMID 23557933)
- [Coumestrol co-treated with Resveratrol] results in decreased expression of YPEL2 mRNA (PMID 19167446)
- [Plant Extracts co-treated with Resveratrol] results in decreased expression of YPEL3 mRNA (PMID 23557933)
- [Coumestrol co-treated with Resveratrol] results in decreased expression of YPEL5 mRNA (PMID 19167446)
- [Plant Extracts co-treated with Resveratrol] results in increased expression of YTHDC2 mRNA (PMID 23557933)
- [Plant Extracts co-treated with Resveratrol] results in increased expression of YTHDF3 mRNA (PMID 23557933)
- [Plant Extracts co-treated with Resveratrol] results in decreased expression of ZAN mRNA (PMID 23557933)
- [Resveratrol co-treated with Quercetin] results in increased expression of ZBTB10 mRNA (PMID 23530649)
- [Plant Extracts co-treated with Resveratrol] results in decreased expression of ZBTB12 mRNA (PMID 23557933)
- [Lipopolysaccharides co-treated with Resveratrol] results in decreased expression of ZBTB2 mRNA (PMID 26667767)
- [Plant Extracts co-treated with Resveratrol] results in decreased expression of ZBTB22 mRNA (PMID 23557933)
- [Plant Extracts co-treated with Resveratrol] results in increased expression of ZBTB24 mRNA (PMID 23557933)
- [Plant Extracts co-treated with Resveratrol] results in increased expression of ZBTB25 mRNA (PMID 23557933)
- [Plant Extracts co-treated with Resveratrol] results in increased expression of ZBTB34 mRNA (PMID 23557933)
- [Plant Extracts co-treated with Resveratrol] results in increased expression of ZBTB37 mRNA (PMID 23557933)
- [Plant Extracts co-treated with Resveratrol] results in increased expression of ZBTB41 mRNA (PMID 23557933)
- Temozolomide promotes the reaction [Resveratrol results in decreased expression of ZBTB7A protein] (PMID 25875864)
- ZBTB7A protein results in decreased susceptibility to Resveratrol (PMID 25875864)
- [Plant Extracts co-treated with Resveratrol] results in increased expression of ZC3H13 mRNA (PMID 23557933)
- [Plant Extracts co-treated with Resveratrol] results in increased expression of ZC3H8 mRNA (PMID 23557933)
- [Plant Extracts co-treated with Resveratrol] results in decreased expression of ZCCHC24 mRNA (PMID 23557933)
- [Plant Extracts co-treated with Resveratrol] results in increased expression of ZDHHC16 mRNA (PMID 23557933)
- [Plant Extracts co-treated with Resveratrol] results in increased expression of ZDHHC17 mRNA (PMID 23557933)
- [Plant Extracts co-treated with Resveratrol] results in decreased expression of ZDHHC18 mRNA (PMID 23557933)
- [Plant Extracts co-treated with Resveratrol] results in decreased expression of ZDHHC19 mRNA (PMID 23557933)
- [Coumestrol co-treated with Resveratrol] results in decreased expression of ZDHHC7 mRNA (PMID 19167446)
- [Plant Extracts co-treated with Resveratrol] results in increased expression of ZDHHC7 mRNA (PMID 23557933)
- [Plant Extracts co-treated with Resveratrol] results in decreased expression of ZDHHC8BP mRNA (PMID 23557933)
- 3-deazaneplanocin inhibits the reaction [Resveratrol results in decreased expression of ZEB1 mRNA] (PMID 26934322)
- Resveratrol inhibits the reaction [Cadmium results in increased expression of ZEB1 protein] (PMID 34488496)
- Resveratrol inhibits the reaction [Cadmium results in increased methylation of ZEB1 mRNA] (PMID 34488496)
- [Plant Extracts co-treated with Resveratrol] results in increased expression of ZEB2 mRNA (PMID 23557933)
- [Plant Extracts co-treated with Resveratrol] results in increased expression of ZFAND6 mRNA (PMID 23557933)
- [Plant Extracts co-treated with Resveratrol] results in increased expression of ZFC3H1 mRNA (PMID 23557933)
- [Plant Extracts co-treated with Resveratrol] results in decreased expression of ZFHX2 mRNA (PMID 23557933)
- [Plant Extracts co-treated with Resveratrol] results in decreased expression of ZFHX3 mRNA (PMID 23557933)
- [Plant Extracts co-treated with Resveratrol] results in increased expression of ZFP106 mRNA (PMID 23557933)
- [Plant Extracts co-treated with Resveratrol] results in decreased expression of ZFP36 mRNA (PMID 23557933)
- [Plant Extracts co-treated with Resveratrol] results in increased expression of ZFP62 mRNA (PMID 23557933)
- [Plant Extracts co-treated with Resveratrol] results in increased expression of ZFP69 mRNA (PMID 23557933)
- [Plant Extracts co-treated with Resveratrol] results in increased expression of ZFP82 mRNA (PMID 23557933)
- [Plant Extracts co-treated with Resveratrol] results in increased expression of ZFP90 mRNA (PMID 23557933)
- [Plant Extracts co-treated with Resveratrol] results in decreased expression of ZFPL1 mRNA (PMID 23557933)
- [Plant Extracts co-treated with Resveratrol] results in decreased expression of ZFPM1 mRNA (PMID 23557933)
- [Plant Extracts co-treated with Resveratrol] results in increased expression of ZFTRAF1 mRNA (PMID 23557933)
- [Plant Extracts co-treated with Resveratrol] results in increased expression of ZFX mRNA (PMID 23557933)
- [Plant Extracts co-treated with Resveratrol] results in increased expression of ZFY mRNA (PMID 23557933)
- [Plant Extracts co-treated with Resveratrol] results in increased expression of ZFYVE1 mRNA (PMID 23557933)
- [Plant Extracts co-treated with Resveratrol] results in decreased expression of ZFYVE28 mRNA (PMID 23557933)
- [Plant Extracts co-treated with Resveratrol] results in decreased expression of ZG16 mRNA (PMID 23557933)
- [Plant Extracts co-treated with Resveratrol] results in increased expression of ZGRF1 mRNA (PMID 23557933)
- [Plant Extracts co-treated with Resveratrol] results in decreased expression of ZIC2 mRNA (PMID 23557933)
- [Plant Extracts co-treated with Resveratrol] results in decreased expression of ZIC3 mRNA (PMID 23557933)
- [Plant Extracts co-treated with Resveratrol] results in decreased expression of ZIC5 mRNA (PMID 23557933)
- [Coumestrol co-treated with Resveratrol] results in decreased expression of ZKSCAN1 mRNA (PMID 19167446)
- [Plant Extracts co-treated with Resveratrol] results in increased expression of ZKSCAN1 mRNA (PMID 23557933)
- [Plant Extracts co-treated with Resveratrol] results in increased expression of ZKSCAN4 mRNA (PMID 23557933)
- [Plant Extracts co-treated with Resveratrol] results in increased expression of ZKSCAN8 mRNA (PMID 23557933)
- [Plant Extracts co-treated with Resveratrol] results in increased expression of ZMAT3 mRNA (PMID 23557933)
- [Plant Extracts co-treated with Resveratrol] results in increased expression of ZMAT5 mRNA (PMID 23557933)
- [Plant Extracts co-treated with Resveratrol] results in increased expression of ZNF121 mRNA (PMID 23557933)
- [Plant Extracts co-treated with Resveratrol] results in increased expression of ZNF124 mRNA (PMID 23557933)
- [Plant Extracts co-treated with Resveratrol] results in increased expression of ZNF131 mRNA (PMID 23557933)
- [Plant Extracts co-treated with Resveratrol] results in increased expression of ZNF137P mRNA (PMID 23557933)
- [Plant Extracts co-treated with Resveratrol] results in increased expression of ZNF14 mRNA (PMID 23557933)
- [Plant Extracts co-treated with Resveratrol] results in increased expression of ZNF143 mRNA (PMID 23557933)
- [Plant Extracts co-treated with Resveratrol] results in increased expression of ZNF181 mRNA (PMID 23557933)
- [Plant Extracts co-treated with Resveratrol] results in increased expression of ZNF182 mRNA (PMID 23557933)
- [Plant Extracts co-treated with Resveratrol] results in increased expression of ZNF204P mRNA (PMID 23557933)
- [Plant Extracts co-treated with Resveratrol] results in increased expression of ZNF212 mRNA (PMID 23557933)
- [Plant Extracts co-treated with Resveratrol] results in increased expression of ZNF22 mRNA (PMID 23557933)
- [Plant Extracts co-treated with Resveratrol] results in increased expression of ZNF223 mRNA (PMID 23557933)
- [Plant Extracts co-treated with Resveratrol] results in increased expression of ZNF224 mRNA (PMID 23557933)
- [Plant Extracts co-treated with Resveratrol] results in increased expression of ZNF225 mRNA (PMID 23557933)
- [Plant Extracts co-treated with Resveratrol] results in increased expression of ZNF235 mRNA (PMID 23557933)
- [Plant Extracts co-treated with Resveratrol] results in increased expression of ZNF25 mRNA (PMID 23557933)
- [Plant Extracts co-treated with Resveratrol] results in increased expression of ZNF250 mRNA (PMID 23557933)
- [Plant Extracts co-treated with Resveratrol] results in increased expression of ZNF252P mRNA (PMID 23557933)
- [Plant Extracts co-treated with Resveratrol] results in increased expression of ZNF26 mRNA (PMID 23557933)
- [Plant Extracts co-treated with Resveratrol] results in increased expression of ZNF263 mRNA (PMID 23557933)
- [Plant Extracts co-treated with Resveratrol] results in increased expression of ZNF264 mRNA (PMID 23557933)
- [Plant Extracts co-treated with Resveratrol] results in increased expression of ZNF277 mRNA (PMID 23557933)
- [Plant Extracts co-treated with Resveratrol] results in increased expression of ZNF286A mRNA (PMID 23557933)
- [Plant Extracts co-treated with Resveratrol] results in increased expression of ZNF287 mRNA (PMID 23557933)
- [Coumestrol co-treated with Resveratrol] results in decreased expression of ZNF292 mRNA (PMID 19167446)
- [Plant Extracts co-treated with Resveratrol] results in decreased expression of ZNF296 mRNA (PMID 23557933)
- [Plant Extracts co-treated with Resveratrol] results in increased expression of ZNF304 mRNA (PMID 23557933)
- [Plant Extracts co-treated with Resveratrol] results in increased expression of ZNF32 mRNA (PMID 23557933)
- [Plant Extracts co-treated with Resveratrol] results in increased expression of ZNF320 mRNA (PMID 23557933)
- [Plant Extracts co-treated with Resveratrol] results in increased expression of ZNF322 mRNA (PMID 23557933)
- [Plant Extracts co-treated with Resveratrol] results in increased expression of ZNF326 mRNA (PMID 23557933)
- [Plant Extracts co-treated with Resveratrol] results in increased expression of ZNF33B mRNA (PMID 23557933)
- [Plant Extracts co-treated with Resveratrol] results in increased expression of ZNF347 mRNA (PMID 23557933)
- [Plant Extracts co-treated with Resveratrol] results in decreased expression of ZNF362 mRNA (PMID 23557933)
- [Coumestrol co-treated with Resveratrol] results in increased expression of ZNF367 mRNA (PMID 19167446)
- [Plant Extracts co-treated with Resveratrol] results in increased expression of ZNF37A mRNA (PMID 23557933)
- [Coumestrol co-treated with Resveratrol] results in increased expression of ZNF385B mRNA (PMID 19167446)
- [Plant Extracts co-treated with Resveratrol] results in decreased expression of ZNF385B mRNA (PMID 23557933)
- [Plant Extracts co-treated with Resveratrol] results in increased expression of ZNF394 mRNA (PMID 23557933)
- [Plant Extracts co-treated with Resveratrol] results in decreased expression of ZNF395 mRNA (PMID 23557933)
- [Plant Extracts co-treated with Resveratrol] results in increased expression of ZNF397 mRNA (PMID 23557933)
- [Plant Extracts co-treated with Resveratrol] results in increased expression of ZNF41 mRNA (PMID 23557933)
- [Plant Extracts co-treated with Resveratrol] results in increased expression of ZNF410 mRNA (PMID 23557933)
- [Plant Extracts co-treated with Resveratrol] results in increased expression of ZNF419 mRNA (PMID 23557933)
- [Plant Extracts co-treated with Resveratrol] results in increased expression of ZNF420 mRNA (PMID 23557933)
- [Plant Extracts co-treated with Resveratrol] results in increased expression of ZNF426 mRNA (PMID 23557933)
- [Plant Extracts co-treated with Resveratrol] results in increased expression of ZNF431 mRNA (PMID 23557933)
- [Plant Extracts co-treated with Resveratrol] results in increased expression of ZNF432 mRNA (PMID 23557933)
- [Plant Extracts co-treated with Resveratrol] results in decreased expression of ZNF436-AS1 mRNA (PMID 23557933)
- [Plant Extracts co-treated with Resveratrol] results in increased expression of ZNF439 mRNA (PMID 23557933)
- [Plant Extracts co-treated with Resveratrol] results in increased expression of ZNF44 mRNA (PMID 23557933)
- [Plant Extracts co-treated with Resveratrol] results in increased expression of ZNF440 mRNA (PMID 23557933)
- [Plant Extracts co-treated with Resveratrol] results in increased expression of ZNF442 mRNA (PMID 23557933)
- [Plant Extracts co-treated with Resveratrol] results in decreased expression of ZNF444 mRNA (PMID 23557933)
- [Plant Extracts co-treated with Resveratrol] results in increased expression of ZNF445 mRNA (PMID 23557933)
- [Plant Extracts co-treated with Resveratrol] results in decreased expression of ZNF446 mRNA (PMID 23557933)
- [Plant Extracts co-treated with Resveratrol] results in increased expression of ZNF45 mRNA (PMID 23557933)
